T-box(Met) regulon
Staphylococcus carnosus subsp. carnosus TM300, RegPrecise 3

Biological process: Amino acid metabolism
Effector: Met-tRNA
Regulator family: RF00230
Regulog: T-box(Met) - Staphylococcaceae
Regulator type: RNA regulatory element
Size: 5 genes in 2 operons
Method: comparative genomics reconstruction; positions are relative to the first gene's start codon

Regulated operons:
Operon metE2
  Element: AAAAGATAAAGATGA... at -309 (score 105.9)
  metE2 (Sca_0069): Methionine synthase II (cobalamin-independent)
Operon metC-metF-metE-mdh
  Element: GATTATTATAATAGC... at -247 (score 39.8)
  metC (Sca_0014): Cystathionine beta-lyase (EC 4.4.1.8)
  metF (Sca_0013): 5,10-methylenetetrahydrofolate reductase (EC 1.5.1.20) / Homolog of homocysteine-binding domain
  metE (Sca_0012): 5-methyltetrahydropteroyltriglutamate--homocysteine methyltransferase (EC 2.1.1.14)
  mdh (Sca_0011): Metal-dependent hydrolase/cyclase
